Enzyme: ALPK1
Organism: Homo sapiens
Modification: phosphorylation
Protein name: Alpha-protein kinase 1

Substrates and sites (the sources may list a subunit or partner of the modifying enzyme):
1. TIFA: Thr9 [PhosphoSite, SIGNOR; PMID 30111836]